Type: microRNA
Organism: Homo sapiens

Targets:
- [this microRNA] represses the expression of CYBB by post transcriptional regulation. PMID 28235791

Regulator: hsa-mir-106b-5p
Identifier: URS00004449AE_9606